YARS2: innate immunity interactions
Curated in InnateDB. Organism: Homo sapiens.

ZC3H3 interacts with YARS2 (physical association). anti tag coimmunoprecipitation, epithelial cell, embryonic kidney cell line, PMID 26186194; anti bait coimmunoprecipitation, epithelial cell, embryonic kidney cell line, PMID 26186194